AbrB family transcriptional regulator, stage V sporulation protein T
KEGG ortholog K04769
Symbol: spoVT

[Functional classification]
- KEGG Orthology (KO) > Brite Hierarchies > Protein families: genetic information processing > Transcription factors
- Transcription factors > Prokaryotic type > Other transcription factors > Others

[Genes in model organisms]
- Bacillus subtilis subsp. subtilis 168: spoVT

[Cross-references]
- COG: COG2002

[References]
- Bagyan I et al. A compartmentalized regulator of developmental gene expression in Bacillus subtilis. J Bacteriol 178:4500-7 (1996) PMID:8755877
- Ramirez-Peralta A et al. Effects of the SpoVT regulatory protein on the germination and germination protein levels of spores of Bacillus subtilis. J Bacteriol 194:3417-25 (2012) doi:10.1128/JB.00504-12
